LPS lipid A biosynthesis in Campylobacter jejuni subsp. doylei (strain ATCC BAA-1458 / RM4099 / 269.97)

Class: Bacterial outer membrane biogenesis

Member: Bifunctional protein GlmU, gene glmU (JJD26997_1193), UniProt A7H432, EC 2.7.7.23, 2.3.1.157
  alpha-D-glucosamine 1-phosphate + acetyl-CoA = N-acetyl-alpha-D-glucosamine 1-phosphate + CoA + H(+) [RHEA:13725]
  N-acetyl-alpha-D-glucosamine 1-phosphate + UTP + H(+) = UDP-N-acetyl-alpha-D-glucosamine + diphosphate [RHEA:13509]
  Cofactors: Mg(2+)
  Location: Cytoplasm
  Evidence for the pathway: by sequence model
Member: UDP-3-O-acylglucosamine N-acyltransferase, gene lpxD (JJD26997_1093), UniProt A7H3V3, EC 2.3.1.191
  a UDP-3-O-[(3R)-3-hydroxyacyl]-alpha-D-glucosamine + a (3R)-hydroxyacyl-[ACP] = a UDP-2-N,3-O-bis[(3R)-3-hydroxyacyl]-alpha-D-glucosamine + holo-[ACP] + H(+) [RHEA:53836]
  Evidence for the pathway: by sequence model
